The Unimolecular G-Quadruplex Ion Transporter (GQ-IT) Family (TC 2.B.41)

Transporter Classification Database family. Class 2: Electrochemical Potential-driven Transporters; subclass 2.B: Nonribosomally synthesized porters.

The Synthetic G-Quadruplex Ion Transporter (GQ-IT) Family

Kaucher et al. 2006 described the covalent post-modification of a hydrogen-bonded assembly with the subsequent formation of a potent transmembrane Na+ transporter. Olefin metathesis was used to cross-link all 16 guanosine subunits in a lipophilic G-quadruplex. The resulting unimolecular G-quadruplex folds in the environment of a phospholipid membrane and functions as a Na+ transporter as judged by fluorescence and 23Na+ NMR transport assays.

DNA G-quadruplexes are four-stranded globular nucleic acid secondary structures formed in specific G-rich sequences with biological significance, such as human telomeres and oncogene promoters. Chen and Yang 2012 focused on the unimolecular DNA G-quadruplexes, which readily form in solution under physiological conditions and are the most biologically relevant. Available structural data show a great conformational diversity of unimolecular G-quadruplexes that are amenable to small-molecule drug targeting. The relationships between sequence, structure, and stability of unimolecular DNA G-quadruplexes, as well as the recent progress on interactions with small-molecule compounds and insights into rational design of G-quadruplex-interactive molecules has been reviewed (Chen and Yang 2012).

Transport selectivity is a challenge in the design of biomimetic transmembrane channels. Specific ion-dependent lipophilic G-quadruplexes displaying different conformations were designed for the construction of highly selective artificial transmembrane channels (Li et al. 2020). The presence of Pb2+ or K+ ions prompted the folding of the lipophilic PS2.M sequence into G-quadruplexes with antiparallel and parallel conformations. Membrane immobilization of the G-quadruplex channels restricted the reversible configurational changes between different topologies. 8-Hydroxypyrene-1,3,6-trisulfonic acid (HPTS) transport assays revealed that Pb2+-stabilized antiparallel isomers and K+-stabilized parallel isomers exhibited significant differences in transmembrane transport. The former showed high Pb2+ transport activity (EC50 = 1.55 muM) and selectivity (Pb2+/K+ selectivity = 30.6), while the latter demonstrated high K+ transport activity (EC50 = 0.56 muM) and selectivity (K+/Pb2+ selectivity = 31.8). The results provided a platform for effective development of conformation-dependent ion-selective biomimetic transmembrane channels. G-quadruplex channels have potential for application in the fields of molecular diagnostics, logic biocomputing, selective separation, and single-molecule biosensing (Li et al. 2020).